L-isoleucine biosynthesis in Alcanivorax borkumensis (strain ATCC 700651 / DSM 11573 / NCIMB 13689 / SK2)

Class: Amino-acid biosynthesis

Sub-pathway: L-isoleucine from 2-oxobutanoate
Step 2 of 4: Ketol-acid reductoisomerase (NADP(+)), gene ilvC (ABO_0485), UniProt Q0VSB5, EC 1.1.1.86
  (2R)-2,3-dihydroxy-3-methylbutanoate + NADP(+) = (2S)-2-acetolactate + NADPH + H(+) [RHEA:22068]
  (2R,3R)-2,3-dihydroxy-3-methylpentanoate + NADP(+) = (S)-2-ethyl-2-hydroxy-3-oxobutanoate + NADPH + H(+) [RHEA:13493]
  Cofactors: Mg(2+)
  Evidence for the pathway: by sequence model
